2'-deamino-2'-hydroxyparomamine (cpd24190) in ModelSEED biochemistry

formula C12H26N2O8, charge 2, mass 324.0; SMILES [NH3+][C@@H]1C[C@H]([NH3+])[C@@H](O[C@H]2O[C@H](CO)[C@@H](O)[C@H](O)[C@H]2O)[C@H](O)[C@H]1O; InChIKey KXYGCYIEINSYLN-JCLMPDJQSA-P

Synonyms: (1R,3S,4R,5R,6S)-4-(alpha-D-glucopyranosyloxy)-5,6-dihydroxycyclohexane-1,3-diaminium; 2'-deamino-2'-hydroxyparomaminium dication; 2'-deamino-2'-hydroxyparomaminium(2+); 4-O-alpha-D-glucopyranosyl-2-deoxy-D-streptamine

KEGG C20353; MetaCyc CPD-14127; ChEBI 65071

Formed in:
- UDP-glucose + 2-Deoxystreptamine <=> UDP + H+ + 2'-deamino-2'-hydroxyparomamine (rxn23402, EC 2.4.1.-, 2.4.1.284)
Consumed in:
- UDP-kanosamine + 2'-deamino-2'-hydroxyparomamine <=> UDP + H+ + kanamycin X (rxn23403, EC 2.4.1.-, 2.4.1.301)
- O2 + 2'-deamino-2'-hydroxyparomamine => H2O2 + 2'-deamino-2'-hydroxy-6'-oxoparomamine (rxn23435, EC 1.1.3.-)
- UDP-glucose + 2'-deamino-2'-hydroxyparomamine <=> UDP + H+ + 3''-deamino-3''-hydroxykanamycin X (rxn50444)